Published model T_Maritima: NAD Metabolism
Organism: Thermotoga maritima MSB8
3 reactions and 4 genes.
The model file names no subsystems; reactions are grouped by the subsystem or pathway that their identifiers have in BiGG, VMH, KEGG or MetaCyc, so a group may be only a fragment of its pathway.

reaction | equation | compartment | EC | gene rule | PMID
NT5C: 5'-nucleotidase | H2O + Nicotinate D-ribonucleotide -> Nicotinate D-ribonucleoside + Phosphate | cytoplasm | 3.1.3.-, 3.1.3.5 | TM_1878 or TM_1662 | -
NP1_r: nucleotide phosphatase | H+ + Nicotinate + alpha-D-Ribose 1-phosphate <-> Nicotinate D-ribonucleoside + Phosphate | cytoplasm | 2.4.2.1 | TM_1737 or TM_1596 | -
PNP: purine-nucleoside phosphorylase | Phosphate + N-Ribosylnicotinamide <-> H+ + Nicotinamide + alpha-D-Ribose 1-phosphate | cytoplasm | 2.4.2, 2.4.2.1 | TM_1737 or TM_1596 | -